A compound

Properties
Formula: C4H7NO2
Exact mass: 101.0477
Mol weight: 101.10

Reactions
Vinylglycine <=> this compound (R13113, EC 4.4.1.43)
this compound + H2O <=> L-Homoserine (R13114, EC 4.4.1.43)

This compound is (2E)-2-Aminobut-2-enoate.
KEGG compound C22625

Cross-references
PubChem: 497619984
